marcksl1a (ZFIN:ZDB-GENE-040426-2146)
GO-CAM causal activity model. Organism: Danio rerio.

Annotated activities:
- marcksl1a acts causally upstream of or within neural retina development [mutant phenotype: PMID 27554589]
- marcksl1a acts causally upstream of or within cartilage development [mutant phenotype: PMID 27554589]
- marcksl1a acts causally upstream of or within central nervous system development [mutant phenotype: PMID 27554589]